Text mining of the figure suggests these Homo sapiens genes: VEGFA, EPOR, STAT3

Caption: The hypothetical signaling pathway in pathological angiogenesis regulated by interactions of activated VEGFR2 and EPOR. VEGFA activates VEGFR2, which then phosphorylates EPOR and forms an interaction with p-EPOR to exacerbate STAT3 activation and mediate pathological angiogenesis as seen in phase II ROP.
Paper: VEGFA Activates Erythropoietin Receptor and Enhances VEGFR2-Mediated Pathological Angiogenesis. Zhihong Yang, et al. Am J Pathol. 2014 Apr;184(4):1230-1239. PMC3969997, F7
Pathway figure: The hypothetical signaling pathway in pathological angiogenesis regulated by interactions of activated VEGFR2 and EPOR
